Pathway figure: Viral RNA‐driven peripheral serotonin reduction impairs neurocognition by directly dampening vagal signaling
Paper: Serotonin signaling: a new player and therapeutic target beyond Long‐haul coronavirus disease. Lan Bai, et al. MedComm (2020). 2024 Apr;5(4). PMC10982457, F1
Candidate Homo sapiens genes, from OCR of the figure and alias matching: TLR3, IFNR, ACE2

Caption: Viral RNA‐driven peripheral serotonin reduction impairs neurocognition by directly dampening vagal signaling. In patients with post‐acute sequelae of coronavirus disease 2019 (PASC) or other post‐viral syndromes, persistent viral RNA and downstream chronic inflammation induce peripheral serotonin depletion through the type‐I IFN‐IFNAR‐STAT1 signaling pathway. Moreover, attenuated tryptophan absorption, impaired serotonin storage, and enhanced serotonin degradation are responsible for the reduction of serotonin. Systemic serotonin reduction, in turn, causes neurocognitive disorders by directly dampening vagal signaling. Brain, gut, and blood vessel cartoon images were obtained from ScienceSlides. 5‐HIAA: 5‐hydroxyindoleacetic acid, 5‐HT3: serotonin receptor 5‐HT3, EC cell: enterochromaffin cell, IFN: interferon, IFNAR: interferon alpha receptor, MAO: monoamine oxidase, TLR3: toll‐like receptor 3
